Receptor: Kel
Organism: Mus musculus
Protein name: Kell blood group glycoprotein homolog

Ligands in cell-cell communication lists:
- Edn1 (Endothelin-1): listed by Baccin 2020, Cain 2020, CellTalkDB, LIANA mouse consensus, OmniPath ligrecextra, Skelly 2018; Cytokine; secreted ligand; curators' verdict: correct; PMID 10438732
- Edn2 (Endothelin-2): listed by Baccin 2020, Cain 2020, CellTalkDB, LIANA mouse consensus, OmniPath ligrecextra, Skelly 2018; secreted ligand; curators' verdict: not expressed; PMID 10438732
- Edn3 (Endothelin-3): listed by Baccin 2020, Cain 2020, CellTalkDB, LIANA mouse consensus, OmniPath ligrecextra, Skelly 2018; secreted ligand; curators' verdict: correct; PMID 10438732